lipid A-core 1-diphosphate (cpd25994) in ModelSEED biochemistry

formula C162H283N2O92P5, charge -10, mass 3898.0; SMILES CCCCCCCCCCCCCC(=O)O[C@H](CCCCCCCCCCC)CC(=O)O[C@@H]1[C@@H](NC(=O)C[C@@H](CCCCCCCCCCC)OC(=O)CCCCCCCCCCC)[C@H](OC[C@H]2O[C@H](OP(=O)([O-])OP(=O)([O-])O)[C@H](NC(=O)C[C@H](O)CCCCCCCCCCC)[C@@H](OC(=O)C[C@H](O)CCCCCCCCCCC)[C@@H]2O)O[C@H](CO[C@]2(C(=O)[O-])C[C@@H](O[C@]3(C(=O)[O-])C[C@@H](O)[C@@H](O)[C@@H]([C@H](O)CO)O3)[C@@H](O[C@H]3O[C@H]([C@@H](O)CO)[C@@H](OP(=O)([O-])[O-])[C@H](O[C@@H]4O[C@H]([C@H](O)CO[C@H]5O[C@H]([C@@H](O)CO)[C@@H](O)[C@H](O)[C@@H]5O)[C@@H](OP(=O)([O-])[O-])[C@H](O[C@H]5O[C@H](CO[C@H]6O[C@H](CO)[C@H](O)[C@H](O)[C@H]6O)[C@@H](O)[C@H](O[C@H]6O[C@H](CO)[C@@H](O)[C@H](O)[C@H]6O[C@H]6O[C@H](CO[C@H]7O[C@H]([C@@H](O)CO)[C@@H](O)[C@H](O)[C@@H]7O)[C@@H](O)[C@H](O)[C@H]6O)[C@H]5O)[C@@H]4O)[C@@H]3O)[C@@H]([C@H](O)CO)O2)[C@H]1OP(=O)([O-])[O-]; InChIKey IZUALNRLWYNVNR-UUAFBPCQSA-D

MetaCyc CPD0-1151

Formed in:
- Bactoprenyl diphosphate + core oligosaccharide-lipid A (E. coli K-12 core type) (no GlcNAc) <=> di-trans,poly-cis-Undecaprenyl phosphate + lipid A-core 1-diphosphate (rxn59238)
Consumed in:
- di-trans,poly-cis-Undecaprenyl phosphate + lipid A-core 1-diphosphate => Bactoprenyl diphosphate + lipid A-core (rxn26315)